MSH6 (Homo sapiens): relations recorded in PhosphoSitePlus

MSH6 has its phosphorylation controlled by RPS6KB1 [PMID 18691976, 20071362, 21406692, 21712546, 21983960, 22115753 and 8 more].